Pathway figure: Soluble factors from stellate cells induce pancreatic cancer cell proliferation via Nrf2-activated metabolic reprogramming and ROS detoxification
Paper: Soluble factors from stellate cells induce pancreatic cancer cell proliferation via Nrf2-activated metabolic reprogramming and ROS detoxification. Yuan Seng Wu, et al. Oncotarget. 2016 Jun 14;7(24):36719-36732. PMC5095034, F7
Automatic matches of the figure's words to Homo sapiens gene names (unchecked): PSC, CXCR4, IGF1, STAT3

Caption: PDAC cells secrete various soluble factors, among which include TGF-β1, VEGF, FGF-2 and sonic hedgehog to recruit and activate PSC. In turn, activated PSC secrete cytokines, matrix metalloproteinases, structural proteins and others, which promote PDAC progression including enhancing proliferation []. We showed that IL-6 and SDF-1α secreted by PSC activate their receptor and the subsequent downstream signaling cascade, via Nrf2 transcription factor. Increased Nrf2 activates metabolic gene expression that governs purine nucleotide and NADPH synthesis to promote ROS detoxification and cell proliferation. IL-6 is also known to activate JAK/Stat3 signaling pathway, which induce c-Myc transcription which is important for PDAC cell proliferation.
